One subsystem of Human-GEM, a genome-scale metabolic model of Homo sapiens: 4012 reactions and 533 genes (part 21 of 22).

reaction | equation | compartment | EC | gene rule | PMID
transport of AMP (peroxisome to cytosol) and NAD+ (cytosol to peroxisome) | AMP [peroxisome] + NAD+ [cytosol] <=> AMP [cytosol] + NAD+ [peroxisome] | several | - | SLC25A17 | 22185573
transport of ADP (peroxisome to cytosol) and NAD+ (cytosol to peroxisome) | ADP [peroxisome] + NAD+ [cytosol] <=> ADP [cytosol] + NAD+ [peroxisome] | several | - | SLC25A17 | 22185573
transport of AMP (cytosol to peroxisome) and CoA (peroxisome to cytosol) | AMP [cytosol] + CoA [peroxisome] <=> AMP [peroxisome] + CoA [cytosol] | several | - | SLC25A17 | 22185573
transport of ADP (cytosol to peroxisome) and CoA (peroxisome to cytosol) | ADP [cytosol] + CoA [peroxisome] <=> ADP [peroxisome] + CoA [cytosol] | several | - | SLC25A17 | 22185573
transport of GTP (cytosol to mitochondria) | GTP [cytosol] <=> GTP [mitochondria] | several | - | SLC25A36 or SLC25A33 | 25320081
Transport (ATP-Dependent) into Extracellular Space | (2R)-pristanic acid [cytosol] + ATP [cytosol] + H2O [cytosol] => (2R)-pristanic acid [extracellular] + ADP [cytosol] + H+ [cytosol] + Pi [cytosol] | several | - | - | 9831619, 5555776, 23104810
Export of 5'-deoxyadenosine from mitochondria | 5-deoxyadenosine [mitochondria] <=> 5-deoxyadenosine [cytosol] | several | - | - | 34126623
transport of 5-deoxyadenosine (cytosol to extracellular) | 5-deoxyadenosine [cytosol] <=> 5-deoxyadenosine [extracellular] | several | - | - | -
transport of 1,2-D-glucosyl-5-D-(galactosyloxy)-L-lysine-procollagen (endoplasmic reticulum to extracellular) | 1,2-D-glucosyl-5-D-(galactosyloxy)-L-lysine-procollagen [endoplasmic reticulum] => 1,2-D-glucosyl-5-D-(galactosyloxy)-L-lysine-procollagen [extracellular] | several | - | - | 7982970, 20470363
(S)-dihydroorotate transport, cytosol to extracellular | (S)-dihydroorotate [cytosol] <=> (S)-dihydroorotate [extracellular] | several | - | - | 30643150
transport of (23S)-23,25-dihydroxy-24-oxocalciol (mitochondria to cytosol) | (23S)-23,25-dihydroxy-24-oxocalciol [mitochondria] => (23S)-23,25-dihydroxy-24-oxocalciol [cytosol] | several | - | - | -
transport of (23S)-23,25-dihydroxy-24-oxocalciol (cytosol to extracellular) | (23S)-23,25-dihydroxy-24-oxocalciol [cytosol] => (23S)-23,25-dihydroxy-24-oxocalciol [extracellular] | several | - | - | -
transport of H2S (cytosol to mitochondria) | H2S [cytosol] <=> H2S [mitochondria] | several | - | - | -
transport of 3beta-hydroxy-5-cholestene-27-oate (mitochondria to endoplasmic reticulum) | 3beta-hydroxy-5-cholestene-27-oate [mitochondria] => 3beta-hydroxy-5-cholestene-27-oate [endoplasmic reticulum] | several | - | - | -
transport of [protein]-L-lysine (cytosol to endoplasmic reticulum) | [protein]-L-lysine [cytosol] => [protein]-L-lysine [endoplasmic reticulum] | several | - | - | -
transport of 3-hydroxy-N6,N6,N6-trimethyl-L-lysine (mitochondria to cytosol) | 3-hydroxy-N6,N6,N6-trimethyl-L-lysine [mitochondria] => 3-hydroxy-N6,N6,N6-trimethyl-L-lysine [cytosol] | several | - | - | -
transport of Li+ (extracellular to cytosol) | Ca2+ [cytosol] + 4 Li+ [extracellular] => Ca2+ [extracellular] + 4 Li+ [cytosol] | several | - | SLC8B1 | -
Na+/Ca2+-NH4+ Antiport | Ca2+ [extracellular] + 4 Na+ [cytosol] + NH4+ [extracellular] <=> Ca2+ [cytosol] + 4 Na+ [extracellular] + NH4+ [cytosol] | several | - | SLC24A1 or SLC24A2 | 10484410, 10662833, 11294880, 12379639, 14770312, 9478004
transport of Ca2+ (cytosol to extracellular) and Na+ (extracellular to cytosol) | Ca2+ [cytosol] + 3 Na+ [extracellular] => Ca2+ [extracellular] + 3 Na+ [cytosol] | several | - | SLC8A3 or SLC8A2 or SLC8A1 | -
Transport of Homocarnosine | Ca2+ [cytosol] + H+ [extracellular] + homocarnosine [cytosol] <=> Ca2+ [extracellular] + H+ [cytosol] + homocarnosine [extracellular] | several | - | - | 24514908
Calcium (Ca+2) Transport via Ion Channels (Extracellular to Cytosol) | Ca2+ [extracellular] => Ca2+ [cytosol] | several | - | CACNA1G or CACNA1S or CACNA1I or CACNA1F or TRPV5 or CACNA1A or CACNA1B or CACNA1C or CACNA1D or ORAI2 or TRPV6 or ORAI3 or CACNA1H or CACNA1E or ORAI1 | 21749716, 21746798, 16921383, 17442569, 11097838, 19261737, 29258289
transport of Ca2+ and K+ (cytosol to extracellular) | Ca2+ [cytosol] + K+ [cytosol] + 4 Na+ [extracellular] => Ca2+ [extracellular] + K+ [extracellular] + 4 Na+ [cytosol] | several | - | SLC24A1 or SLC24A4 or SLC24A2 or SLC24A3 or SLC24A5 | -
transport of Ca2+ (cytosol to extracellular) and Na+ (extracellular to cytosol) | Ca2+ [cytosol] + 4 Na+ [extracellular] + NH3 [cytosol] => Ca2+ [extracellular] + 4 Na+ [cytosol] + NH3 [extracellular] | several | - | SLC24A1 or SLC24A2 | -
transport of Ca2+ (cytosol to extracellular), PMCA | ATP [cytosol] + Ca2+ [cytosol] + H2O [cytosol] => ADP [cytosol] + Ca2+ [extracellular] + H+ [cytosol] + Pi [cytosol] | several | 7.2.2.10 | ATP2B4 or ATP2B3 or ATP2B1 or ATP2B2 | 691040, 8396145
transport of Ca2+ (cytosol to endoplasmic reticulum), SERCA | ATP [cytosol] + 2 Ca2+ [cytosol] + H2O [cytosol] => ADP [cytosol] + 2 Ca2+ [endoplasmic reticulum] + H+ [cytosol] + Pi [cytosol] | several | 7.2.2.10 | ATP2A1 or ATP2A2 or ATP2A3 | 15189143, 7876199
transport of Ca2+ (endoplasmic reticulum to cytosol) | Ca2+ [endoplasmic reticulum] => Ca2+ [cytosol] | several | - | ITPR1 or ITPR2 or ITPR3 or RYR1 or RYR2 or RYR3 or TMCO1 | 25555684, 27212239
transport of Ca2+ (cytosol to Golgi apparatus), SERCA | ATP [cytosol] + 2 Ca2+ [cytosol] + H2O [cytosol] => ADP [cytosol] + 2 Ca2+ [Golgi apparatus] + H+ [cytosol] + Pi [cytosol] | several | 7.2.2.10 | ATP2A1 or ATP2A2 or ATP2A3 | 15590060, 20439740
transport of Ca2+ (Golgi apparatus to cytosol) | Ca2+ [Golgi apparatus] => Ca2+ [cytosol] | several | - | ITPR1 or ITPR2 or ITPR3 or RYR1 or RYR2 or RYR3 | 9736609, 20439740
transport of Ca2+ (cytosol to Golgi apparatus), SPCA | ATP [cytosol] + Ca2+ [cytosol] + H2O [cytosol] => ADP [cytosol] + Ca2+ [Golgi apparatus] + H+ [cytosol] + Pi [cytosol] | several | 7.2.2.10 | ATP2C1 or ATP2C2 | 15590060, 15831496, 20439740
transport of guanidine (cytosol to extracellular) | guanidine [cytosol] <=> guanidine [extracellular] | several | - | SLC22A3 or SLC22A1 | -
transport of guanidine (extracellular to cytosol) | guanidine [extracellular] + H+ [extracellular] => guanidine [cytosol] + H+ [cytosol] | several | - | SLC47A1 or SLC47A2 | -
transport of metformin (cytosol to extracellular) | metformin [cytosol] <=> metformin [extracellular] | several | - | SLC22A2 or SLC22A1 | -
transport of metformin (extracellular to cytosol) | H+ [extracellular] + metformin [extracellular] => H+ [cytosol] + metformin [cytosol] | several | - | SLC47A1 or SLC47A2 | -
transport of cholesterol (cytosol to extracellular) | cholesterol [cytosol] <=> cholesterol [extracellular] | several | - | NPC1L1 | -
transport of glycerol (cytosol to extracellular) | glycerol [cytosol] <=> glycerol [extracellular] | several | - | AQP7 or AQP3 | 9124577
Water And Glycerol Transport by Aqp | glycerol [extracellular] + H2O [extracellular] <=> glycerol [cytosol] + H2O [cytosol] | several | - | AQP9 or AQP10 or AQP7 or AQP3 | -
transport of glycerol (cytosol to mitochondria) | glycerol [cytosol] <=> glycerol [mitochondria] | several | - | - | 9124577
transport of PE-LD pool (cytosol to extracellular) | ATP [cytosol] + H2O [cytosol] + PE-LD pool [cytosol] => ADP [cytosol] + H+ [cytosol] + PE-LD pool [extracellular] + Pi [cytosol] | several | - | - | 12663868, 16622704, 17404808
Phosphatidylethanolamine Flippase | ATP [cytosol] + H2O [cytosol] + PE-LD pool [extracellular] => ADP [cytosol] + H+ [cytosol] + PE-LD pool [cytosol] + Pi [cytosol] | several | 7.6.2.1 | ABCB4 or ATP8A1 or ATP10A | 10198212, 10856717, 11353404
transport of PE-LD pool (cytosol to mitochondria) | PE-LD pool [cytosol] <=> PE-LD pool [mitochondria] | several | - | - | -
transport of PE-LD pool (cytosol to Golgi apparatus) | PE-LD pool [cytosol] <=> PE-LD pool [Golgi apparatus] | several | - | - | -
Phosphatidylethanolamine Flippase | ATP [cytosol] + H2O [cytosol] + PE-LD pool [cytosol] => ADP [cytosol] + H+ [cytosol] + PE-LD pool [mitochondria] + Pi [cytosol] | several | 7.6.2.1 | ATP8A1 or ATP10A | 10198212, 10856717, 11353404
Phosphatidylethanolamine Transport | PE-LD pool [extracellular] <=> PE-LD pool [cytosol] | several | - | - | 11591435, 12814641, 15599942, 1679347, 7487879, 8188243
transport of leukotriene E4 (cytosol to extracellular) | leukotriene E4 [cytosol] <=> leukotriene E4 [extracellular] | several | - | SLC22A10 | 12883891, 12856180, 11023036, 1554704, 18021224, 4553030, 793184, 8725559, 8781017, 12739169
transport of cholesterol (endoplasmic reticulum to cytosol) | ATP [endoplasmic reticulum] + cholesterol [endoplasmic reticulum] + H2O [endoplasmic reticulum] => ADP [endoplasmic reticulum] + cholesterol [cytosol] + H+ [endoplasmic reticulum] + Pi [endoplasmic reticulum] | several | - | - | 15209530
ATP-driven transport of cholesterol (cytosol to extracellular) | ATP [cytosol] + cholesterol [cytosol] + H2O [cytosol] => ADP [cytosol] + cholesterol [extracellular] + H+ [cytosol] + Pi [cytosol] | several | - | (ABCG5 and ABCG8) or ABCA1 or ABCG1 | 12663868, 16622704, 17404808
3'-phosphoadenylyl-sulfate:cholesterol sulfotransferase | cholesterol + PAPS => cholesterol-sulfate + H+ + PAP | cytosol | 2.8.2.2 | SULT2B1 or SULT1A3 | -
transport of cholesterol-sulfate (cytosol to endoplasmic reticulum) | cholesterol-sulfate [cytosol] <=> cholesterol-sulfate [endoplasmic reticulum] | several | - | - | -
Transport of Cholesterol Sulfate, Extracellular Space, within Lipoproteins | cholesterol-sulfate [cytosol] => cholesterol-sulfate [extracellular] | several | - | - | 10998465
transport of cholesterol (cytosol to mitochondria) | cholesterol [cytosol] <=> cholesterol [mitochondria] | several | - | - | -
transport of cholesterol (lysosome to mitochondria) | cholesterol [lysosome] <=> cholesterol [mitochondria] | several | - | STARD3 | -
Cholesterol Intracellular Transport | cholesterol [endoplasmic reticulum] <=> cholesterol [mitochondria] | several | - | - | 12370263, 12770731
transport of cholesterol (cytosol to lysosome) | cholesterol [cytosol] <=> cholesterol [lysosome] | several | - | HDLBP or NPC1 | -
transport of cholesterol (lysosome to endoplasmic reticulum) | cholesterol [lysosome] <=> cholesterol [endoplasmic reticulum] | several | - | - | -
transport of cholesterol (cytosol to endoplasmic reticulum) | cholesterol [cytosol] <=> cholesterol [endoplasmic reticulum] | several | - | - | -
ATP-Binding Cassette (ABC) Tcdb:3.A.1.204.5 | ATP [endoplasmic reticulum] + cholesterol [endoplasmic reticulum] + H2O [endoplasmic reticulum] => ADP [endoplasmic reticulum] + cholesterol [extracellular] + H+ [endoplasmic reticulum] + Pi [endoplasmic reticulum] | several | - | ABCG5 and ABCG8 | 15209530
transport of cholesterol (cytosol to Golgi apparatus) | cholesterol [cytosol] <=> cholesterol [Golgi apparatus] | several | - | HDLBP or NPC1 | -
transport of cholesterol (Golgi apparatus to cytosol) | ATP [cytosol] + cholesterol [Golgi apparatus] + H2O [cytosol] => ADP [cytosol] + cholesterol [cytosol] + H+ [cytosol] + Pi [cytosol] | several | - | ABCA1 | -
transport of fructose (cytosol to extracellular) | fructose [cytosol] <=> fructose [extracellular] | several | - | SLC2A9 or SLC2A11 or SLC2A8 or SLC2A5 or SLC2A2 or SLC2A7 | 12750891
transport of fructose (extracellular to cytosol) | fructose [extracellular] + Na+ [extracellular] => fructose [cytosol] + Na+ [cytosol] | several | - | SLC5A9 | -
transport of inositol (cytosol to extracellular) | inositol [cytosol] <=> inositol [extracellular] | several | - | SLC2A13 | 10785372, 1313850, 1992775, 3085711, 7822436, 8240303
transport of inositol (extracellular to cytosol) | inositol [extracellular] + Na+ [extracellular] => inositol [cytosol] + Na+ [cytosol] | several | - | SLC5A3 | -
transport of inositol (cytosol to endoplasmic reticulum) | inositol [cytosol] => inositol [endoplasmic reticulum] | several | - | - | 10785372, 1313850, 1992775, 3085711, 7822436, 8240303
transport of inositol (extracellular to cytosol) | inositol [extracellular] + 2 Na+ [extracellular] => inositol [cytosol] + 2 Na+ [cytosol] | several | - | SLC5A11 or SLC5A3 | -
transport of inositol (extracellular to cytosol) | H+ [extracellular] + inositol [extracellular] => H+ [cytosol] + inositol [cytosol] | several | - | SLC2A13 | -
transport of ribose (cytosol to extracellular) | ribose [cytosol] <=> ribose [extracellular] | several | - | - | 15234337
Ribose Transport in via Proton Symporter | H+ [extracellular] + ribose [extracellular] => H+ [cytosol] + ribose [cytosol] | several | - | - | 15234337
transport of thymidine (extracellular to cytosol) | Na+ [extracellular] + thymidine [extracellular] => Na+ [cytosol] + thymidine [cytosol] | several | - | SLC28A1 | 12856181, 10772724
transport of thymidine (cytosol to extracellular) | thymidine [cytosol] <=> thymidine [extracellular] | several | - | SLC29A1 or SLC29A2 | 12838422, 12006583, 14747464, 16595656, 17187757, 17279066, 7479738
transport of thymidine (extracellular to cytosol) | 2 Na+ [extracellular] + thymidine [extracellular] => 2 Na+ [cytosol] + thymidine [cytosol] | several | - | SLC28A3 | 12856181
transport of thymidine (cytosol to mitochondria) | thymidine [cytosol] <=> thymidine [mitochondria] | several | - | SLC29A1 | 12838422, 12006583, 14747464, 16595656, 17187757, 17279066, 7479738
transport of thymidine (cytosol to lysosome) | thymidine [cytosol] <=> thymidine [lysosome] | several | - | SLC29A3 | -
Thymidine Transport in via Proton Symport Reversible | H+ [extracellular] + thymidine [extracellular] <=> H+ [cytosol] + thymidine [cytosol] | several | - | SLC28A3 | -
transport of nicotinate (cytosol to extracellular) | nicotinate [cytosol] <=> nicotinate [extracellular] | several | - | - | 17928533
Transport of Nicotinate | H+ [extracellular] + nicotinate [extracellular] => H+ [cytosol] + nicotinate [cytosol] | several | - | SLC22A13 | 18411268, 15728713
Nicotinate Transport by Smct1 | Na+ [extracellular] + nicotinate [extracellular] <=> Na+ [cytosol] + nicotinate [cytosol] | several | - | SLC5A8 | -
transport of creatine (cytosol to extracellular) | creatine [cytosol] <=> creatine [extracellular] | several | - | SLC6A8 or SLC16A9 | 11165387, 12110547, 12145274, 15918910, 3896131, 9386672
transport of creatine (extracellular to cytosol) | creatine [extracellular] + 2 Na+ [extracellular] => creatine [cytosol] + 2 Na+ [cytosol] | several | - | SLC6A8 | -
transport of creatine (cytosol to mitochondria) | creatine [cytosol] => creatine [mitochondria] | several | - | - | -
transport of histamine (cytosol to extracellular) | histamine [cytosol] <=> histamine [extracellular] | several | - | SLC22A2 or SLC22A3 or SLC22A1 | 12883891
S-Adenosyl-L-Methionine:Histamine N-Tele-Methyltransferase, Extracellular | histamine + SAM => H+ + N-methylhistamine + SAH | extracellular | 2.1.1.8 | HNMT | 12358773
transport of cytidine (cytosol to extracellular) | cytidine [cytosol] <=> cytidine [extracellular] | several | - | SLC29A1 or SLC29A2 | 12838422, 12006583, 14747464, 16595656, 17187757, 17279066, 7479738
transport of cytidine (extracellular to cytosol) | cytidine [extracellular] + Na+ [extracellular] => cytidine [cytosol] + Na+ [cytosol] | several | - | SLC28A1 | 12856181, 10772724
transport of cytidine (cytosol to mitochondria) | cytidine [cytosol] <=> cytidine [mitochondria] | several | - | SLC29A1 | -
transport of cytidine (cytosol to nucleus) | cytidine [cytosol] <=> cytidine [nucleus] | several | - | - | -
transport of cytidine (cytosol to lysosome) | cytidine [cytosol] <=> cytidine [lysosome] | several | - | SLC29A3 | -
Cytidine Transport in via Proton Symport, Reversible | cytidine [extracellular] + H+ [extracellular] <=> cytidine [cytosol] + H+ [cytosol] | several | - | SLC28A3 | -
transport of cytidine (extracellular to cytosol) | cytidine [extracellular] + 2 Na+ [extracellular] => cytidine [cytosol] + 2 Na+ [cytosol] | several | - | SLC28A3 | 12856181
transport of deoxyuridine (cytosol to extracellular) | deoxyuridine [cytosol] <=> deoxyuridine [extracellular] | several | - | SLC29A1 or SLC29A2 | 12838422, 12006583, 14747464, 16595656, 17187757, 17279066, 7479738
transport of deoxyuridine (extracellular to cytosol) | deoxyuridine [extracellular] + Na+ [extracellular] => deoxyuridine [cytosol] + Na+ [cytosol] | several | - | SLC28A2 or SLC28A1 or SLC28A3 | 12856181, 10772724
transport of deoxyuridine (cytosol to nucleus) | deoxyuridine [cytosol] <=> deoxyuridine [nucleus] | several | - | - | -
transport of deoxyuridine (extracellular to cytosol) | deoxyuridine [extracellular] + 2 Na+ [extracellular] => deoxyuridine [cytosol] + 2 Na+ [cytosol] | several | - | SLC28A3 | 12856181
transport of spermine (cytosol to extracellular) | spermine [cytosol] <=> spermine [extracellular] | several | - | SLC22A1 | 1526979
Spermine Transport via Proton Antiport | H+ [cytosol] + spermine [extracellular] <=> H+ [extracellular] + spermine [cytosol] | several | - | - | 21749716
transport of spermine (cytosol to peroxisome) | spermine [cytosol] <=> spermine [peroxisome] | several | - | PXMP2 | 19352492
transport of ascorbate (extracellular to cytosol) | ascorbate [extracellular] + Na+ [extracellular] => ascorbate [cytosol] + Na+ [cytosol] | several | - | SLC23A2 or SLC23A1 | 14977409
transport of ascorbate (cytosol to extracellular) | ascorbate [cytosol] <=> ascorbate [extracellular] | several | - | - | -
transport of ascorbate (extracellular to cytosol) | ascorbate [extracellular] + 2 Na+ [extracellular] => ascorbate [cytosol] + 2 Na+ [cytosol] | several | - | SLC23A2 or SLC23A1 | 12845532
Transport of L-Ascorbate by Svct1 Or Svct2 Transporter | ascorbate [extracellular] + ATP [cytosol] + H2O [cytosol] + 2 Na+ [extracellular] => ADP [cytosol] + ascorbate [cytosol] + H+ [cytosol] + 2 Na+ [cytosol] + Pi [cytosol] | several | - | SLC23A2 or SLC23A1 | 18094143, 11396616, 17222174
transport of uridine (cytosol to extracellular) | uridine [cytosol] <=> uridine [extracellular] | several | - | SLC29A1 or SLC29A2 | 12838422, 12006583, 14747464, 16595656, 17187757, 17279066, 7479738
transport of uridine (extracellular to cytosol) | Na+ [extracellular] + uridine [extracellular] => Na+ [cytosol] + uridine [cytosol] | several | - | SLC28A2 or SLC28A1 | 12856181, 10772724
transport of uridine (cytosol to mitochondria) | uridine [cytosol] <=> uridine [mitochondria] | several | - | SLC29A1 | -
transport of uridine (cytosol to nucleus) | uridine [cytosol] <=> uridine [nucleus] | several | - | - | -
transport of uridine (cytosol to lysosome) | uridine [cytosol] <=> uridine [lysosome] | several | - | SLC29A3 | -
Uridine Transport in via Proton Symport Reversible | H+ [extracellular] + uridine [extracellular] <=> H+ [cytosol] + uridine [cytosol] | several | - | SLC28A3 | -
transport of uridine (extracellular to cytosol) | 2 Na+ [extracellular] + uridine [extracellular] => 2 Na+ [cytosol] + uridine [cytosol] | several | - | SLC28A3 | 12856181
transport of deoxyadenosine (extracellular to cytosol) | deoxyadenosine [extracellular] + Na+ [extracellular] => deoxyadenosine [cytosol] + Na+ [cytosol] | several | - | SLC28A1 | 12856181, 10772724
transport of deoxyadenosine (cytosol to extracellular) | deoxyadenosine [cytosol] <=> deoxyadenosine [extracellular] | several | - | SLC29A1 or SLC29A2 | 12838422, 12006583, 14747464, 16595656, 17187757, 17279066, 7479738
transport of deoxyadenosine (extracellular to cytosol) | deoxyadenosine [extracellular] + 2 Na+ [extracellular] => deoxyadenosine [cytosol] + 2 Na+ [cytosol] | several | - | SLC28A3 | 12856181
transport of deoxycytidine (extracellular to cytosol) | deoxycytidine [extracellular] + Na+ [extracellular] => deoxycytidine [cytosol] + Na+ [cytosol] | several | - | SLC28A1 | 12856181, 10772724
transport of deoxycytidine (cytosol to extracellular) | deoxycytidine [cytosol] <=> deoxycytidine [extracellular] | several | - | SLC29A1 or SLC29A2 | 12838422, 12006583, 14747464, 16595656, 17187757, 17279066, 7479738
transport of deoxycytidine (extracellular to cytosol) | deoxycytidine [extracellular] + 2 Na+ [extracellular] => deoxycytidine [cytosol] + 2 Na+ [cytosol] | several | - | SLC28A3 | 12856181
transport of deoxycytidine (cytosol to mitochondria) | deoxycytidine [cytosol] <=> deoxycytidine [mitochondria] | several | - | SLC29A1 or SLC29A2 | 12838422, 12006583, 14747464, 16595656, 17187757, 17279066, 7479738
transport of deoxycytidine (cytosol to nucleus) | deoxycytidine [cytosol] <=> deoxycytidine [nucleus] | several | - | - | -
transport of deoxyguanosine (extracellular to cytosol) | deoxyguanosine [extracellular] + Na+ [extracellular] => deoxyguanosine [cytosol] + Na+ [cytosol] | several | - | SLC28A2 | 12856181, 10772724
transport of deoxyguanosine (cytosol to extracellular) | deoxyguanosine [cytosol] <=> deoxyguanosine [extracellular] | several | - | SLC29A1 or SLC29A2 | 12838422, 12006583, 14747464, 16595656, 17187757, 17279066, 7479738
transport of deoxyguanosine (extracellular to cytosol) | deoxyguanosine [extracellular] + 2 Na+ [extracellular] => deoxyguanosine [cytosol] + 2 Na+ [cytosol] | several | - | SLC28A3 | 12856181
transport of deoxyguanosine (cytosol to mitochondria) | deoxyguanosine [cytosol] => deoxyguanosine [mitochondria] | several | - | SLC29A1 or SLC29A2 | 12006583, 16595656, 17187757, 3566277
transport of Fe2+ (extracellular to cytosol) | Fe2+ [extracellular] + H+ [extracellular] => Fe2+ [cytosol] + H+ [cytosol] | several | - | SLC11A1 or SLC11A2 or SLC40A1 | 14530970
transport of Fe2+ (cytosol to extracellular) | Fe2+ [cytosol] => Fe2+ [extracellular] | several | - | SLC40A1 | -
transport of Fe2+ (cytosol to mitochondria) | Fe2+ [cytosol] => Fe2+ [mitochondria] | several | - | SLC25A37 or SLC25A28 | -
Transport of Iron (Fe2+), Mitochondrial | Fe2+ [cytosol] + H+ [inner mitochondria] => Fe2+ [mitochondria] + H+ [mitochondria] | several | - | - | 10383398, 12755454
transport of zinc (extracellular to cytosol) | H+ [extracellular] + zinc [extracellular] => H+ [cytosol] + zinc [cytosol] | several | - | SLC39A14 or SLC11A2 or SLC39A8 or SLC39A5 or SLC39A6 or SLC39A3 or SLC39A1 or SLC39A4 or SLC39A2 or SLC39A10 | 14530970
transport of zinc (cytosol to extracellular) | zinc [cytosol] => zinc [extracellular] | several | - | SLC30A1 | 12748859
transport of zinc (cytosol to Golgi apparatus) | zinc [cytosol] => zinc [Golgi apparatus] | several | - | SLC30A6 or SLC30A7 | -
transport of zinc (cytosol to endoplasmic reticulum) | zinc [cytosol] <=> zinc [endoplasmic reticulum] | several | - | SLC39A7 | -
transport of thiamin (extracellular to cytosol) | H+ [extracellular] + thiamin [extracellular] => H+ [cytosol] + thiamin [cytosol] | several | - | SLC19A2 or SLC19A3 | 14770311
Thiamine Transport in via Proton Symport, Mitochondrial | H+ [inner mitochondria] + thiamin [cytosol] => H+ [mitochondria] + thiamin [mitochondria] | several | - | - | 12014993
Transport of Thiamine | ATP [cytosol] + H2O [cytosol] + thiamin [cytosol] => ADP [cytosol] + H+ [cytosol] + Pi [cytosol] + thiamin [extracellular] | several | - | - | 10964259, 8254515
Thiamine Transprot (Passive - Red Blood Cell) | thiamin [extracellular] <=> thiamin [cytosol] | several | - | - | 21749716
Thiamine Transport in via Proton Antiport | H+ [cytosol] + thiamin [extracellular] <=> H+ [extracellular] + thiamin [cytosol] | several | - | SLC19A2 or SLC19A3 | -
transport of noradrenaline (cytosol to extracellular) | noradrenaline [cytosol] <=> noradrenaline [extracellular] | several | - | SLC22A2 or SLC22A3 or SLC29A4 or SLC22A1 | 12883891
transport of noradrenaline (extracellular to cytosol) | 2 Na+ [extracellular] + noradrenaline [extracellular] => 2 Na+ [cytosol] + noradrenaline [cytosol] | several | - | SLC6A2 or SLC6A3 | -
ATP-driven transport of noradrenaline (cytosol to extracellular) | 2 ATP [cytosol] + 2 H2O [cytosol] + 3 noradrenaline [cytosol] => 2 ADP [cytosol] + 2 H+ [cytosol] + 3 noradrenaline [extracellular] + 2 Pi [cytosol] | several | - | SLC18A1 or SLC18A2 | -
transport of noradrenaline (extracellular to cytosol) | Na+ [extracellular] + noradrenaline [extracellular] => Na+ [cytosol] + noradrenaline [cytosol] | several | - | SLC6A2 or SLC6A3 | -
transport of serotonin (cytosol to extracellular) | serotonin [cytosol] <=> serotonin [extracellular] | several | - | SLC22A2 or SLC22A3 or SLC29A4 or SLC22A1 | 12883891
transport of serotonin (extracellular to cytosol) | 2 K+ [cytosol] + 2 Na+ [extracellular] + serotonin [extracellular] => 2 K+ [extracellular] + 2 Na+ [cytosol] + serotonin [cytosol] | several | - | SLC6A4 | -
Serotonin Transport by Ent4 | H+ [extracellular] + serotonin [extracellular] <=> H+ [cytosol] + serotonin [cytosol] | several | - | SLC29A4 | -
transport of serotonin (extracellular to cytosol) | Na+ [extracellular] + serotonin [extracellular] => Na+ [cytosol] + serotonin [cytosol] | several | - | - | -
transport of LTD4 (cytosol to extracellular) | LTD4 [cytosol] <=> LTD4 [extracellular] | several | - | - | 12883891, 12856180, 11023036, 1554704, 18021224, 4553030, 793184, 8725559, 8781017, 12739169
transport of thromboxane B2 (cytosol to extracellular) | thromboxane B2 [cytosol] <=> thromboxane B2 [extracellular] | several | - | SLC22A10 | 12883891, 12856180, 11023036, 1554704, 18021224, 4553030, 793184, 8725559, 8781017, 12739169
transport of leukotriene A4 (cytosol to extracellular) | leukotriene A4 [cytosol] <=> leukotriene A4 [extracellular] | several | - | SLC22A10 | 12883891, 12856180, 11023036, 1554704, 18021224, 4553030, 793184, 8725559, 8781017, 12739169
transport of leukotriene B4 (cytosol to extracellular) | leukotriene B4 [cytosol] <=> leukotriene B4 [extracellular] | several | - | SLC22A10 | 12883891, 12856180, 11023036, 1554704, 18021224, 4553030, 793184, 8725559, 8781017, 12739169
transport of leukotriene F4 (cytosol to extracellular) | leukotriene F4 [cytosol] <=> leukotriene F4 [extracellular] | several | - | SLC22A10 | 12883891, 12856180, 11023036, 1554704, 18021224, 4553030, 793184, 8725559, 8781017, 12739169
transport of reverse triiodthyronine (cytosol to extracellular) | reverse triiodthyronine [cytosol] <=> reverse triiodthyronine [extracellular] | several | - | SLCO4A1 or SLCO1B1 or SLCO1C1 | 12883891, 12856180, 11023036, 1554704, 18021224, 4553030, 793184, 8725559, 8781017, 12739169
transport of prostaglandin A1 (cytosol to extracellular) | prostaglandin A1 [cytosol] <=> prostaglandin A1 [extracellular] | several | - | SLC22A10 | 12883891, 12856180, 11023036, 1554704, 18021224, 4553030, 793184, 8725559, 8781017, 12739169
transport of prostaglandin B1 (cytosol to extracellular) | prostaglandin B1 [cytosol] <=> prostaglandin B1 [extracellular] | several | - | SLC22A10 | 12883891, 12856180, 11023036, 1554704, 18021224, 4553030, 793184, 8725559, 8781017, 12739169
transport of prostaglandin B2 (cytosol to extracellular) | prostaglandin B2 [cytosol] <=> prostaglandin B2 [extracellular] | several | - | SLC22A10 | 12883891, 12856180, 11023036, 1554704, 18021224, 4553030, 793184, 8725559, 8781017, 12739169
transport of prostaglandin C1 (cytosol to extracellular) | prostaglandin C1 [cytosol] <=> prostaglandin C1 [extracellular] | several | - | SLC22A10 | 12883891, 12856180, 11023036, 1554704, 18021224, 4553030, 793184, 8725559, 8781017, 12739169
transport of prostaglandin C2 (cytosol to extracellular) | prostaglandin C2 [cytosol] <=> prostaglandin C2 [extracellular] | several | - | SLC22A10 | 12883891, 12856180, 11023036, 1554704, 18021224, 4553030, 793184, 8725559, 8781017, 12739169
transport of prostaglandin D1 (cytosol to extracellular) | prostaglandin D1 [cytosol] <=> prostaglandin D1 [extracellular] | several | - | SLC22A10 | 12883891, 12856180, 11023036, 1554704, 18021224, 4553030, 793184, 8725559, 8781017, 12739169
transport of deoxyinosine (extracellular to cytosol) | deoxyinosine [extracellular] + Na+ [extracellular] => deoxyinosine [cytosol] + Na+ [cytosol] | several | - | SLC28A2 or SLC28A3 | 12856181, 10772724
transport of deoxyinosine (cytosol to extracellular) | deoxyinosine [cytosol] => deoxyinosine [extracellular] | several | - | SLC29A1 or SLC29A2 | 12838422, 12006583, 14747464, 16595656, 17187757, 17279066, 7479738
transport of deoxyinosine (extracellular to cytosol) | deoxyinosine [extracellular] + 2 Na+ [extracellular] => deoxyinosine [cytosol] + 2 Na+ [cytosol] | several | - | SLC28A3 | 12856181
transport of sulfotaurolithocholate (cytosol to extracellular) | ATP [cytosol] + H2O [cytosol] + sulfotaurolithocholate [cytosol] => ADP [cytosol] + H+ [cytosol] + Pi [cytosol] + sulfotaurolithocholate [extracellular] | several | - | ABCC1 | 17404808
transport of sulfotaurolithocholate (extracellular to cytosol) | Na+ [extracellular] + sulfotaurolithocholate [extracellular] => Na+ [cytosol] + sulfotaurolithocholate [cytosol] | several | - | SLC10A6 | -
transport of nitrite (cytosol to extracellular) | nitrite [cytosol] <=> nitrite [extracellular] | several | - | - | -
Nitrite Dioxide Transport, Assumed Diffusion | H+ [extracellular] + nitrite [extracellular] <=> H+ [cytosol] + nitrite [cytosol] | several | - | - | -
transport of D-aspartate (extracellular to cytosol) | D-aspartate [extracellular] + H+ [extracellular] + K+ [cytosol] + 3 Na+ [extracellular] => D-aspartate [cytosol] + H+ [cytosol] + K+ [extracellular] + 3 Na+ [cytosol] | several | - | SLC1A3 or SLC1A6 or SLC1A1 or SLC1A2 or SLC1A7 | -
transport of D-aspartate (cytosol to peroxisome) | D-aspartate [cytosol] <=> D-aspartate [peroxisome] | several | - | PXMP2 | 19352492
D-Aspartate Transport, Extracellular | D-aspartate [cytosol] <=> D-aspartate [extracellular] | several | - | - | -
transport of biotin (extracellular to cytosol) | biotin [extracellular] + H+ [extracellular] => biotin [cytosol] + H+ [cytosol] | several | - | SLC16A1 | -
transport of biotin (cytosol to nucleus) | biotin [cytosol] <=> biotin [nucleus] | several | - | - | -
Biotin Reversible Transport via Proton Symport, Mitochondria | biotin [cytosol] + H+ [cytosol] <=> biotin [mitochondria] + H+ [mitochondria] | several | - | SLC16A1 | 12949353, 15121743, 16011464
Release of Biotin Across the Basolatral Membrane | biotin [cytosol] => biotin [extracellular] | several | - | - | 1953660, 21749321
Biotin Transport via Sodium Symport | biotin [extracellular] + 2 Na+ [extracellular] => biotin [cytosol] + 2 Na+ [cytosol] | several | - | SLC5A6 | 10329687, 10334869, 12646417, 15561972, 9516450
Biotin Uptake (Antiport) | biotin [extracellular] + H+ [cytosol] => biotin [cytosol] + H+ [extracellular] | several | - | - | 14770311, 15623830
transport of vitamin D3 (cytosol to extracellular) | vitamin D3 [cytosol] => vitamin D3 [extracellular] | several | - | - | -
transport of phylloquinone (extracellular to cytosol) | ATP [cytosol] + H2O [cytosol] + phylloquinone [extracellular] => ADP [cytosol] + H+ [cytosol] + phylloquinone [cytosol] + Pi [cytosol] | several | - | - | -
Transport of Vitamin K into Lymph | phylloquinone [cytosol] => phylloquinone [extracellular] | several | - | - | 18841274
transport of D-proline (extracellular to cytosol) | D-proline [extracellular] + H+ [extracellular] => D-proline [cytosol] + H+ [cytosol] | several | - | SLC36A1 | -
transport of D-proline (cytosol to lysosome) | D-proline [cytosol] + H+ [cytosol] <=> D-proline [lysosome] + H+ [lysosome] | several | - | SLC36A1 | -
D-Proline Transport, Extracellular | D-proline [cytosol] <=> D-proline [extracellular] | several | - | - | -
transport of etiocholanolone (cytosol to extracellular) | etiocholanolone [cytosol] <=> etiocholanolone [extracellular] | several | - | - | -
transport of D-ornithine (cytosol to extracellular) | D-ornithine [cytosol] <=> D-ornithine [extracellular] | several | - | - | -
Transport of Ornithine, Extracellular Space | D-ornithine [cytosol] + H+ [extracellular] <=> D-ornithine [extracellular] + H+ [cytosol] | several | - | - | 12807890
transport of creatinine (cytosol to extracellular) | creatinine [cytosol] <=> creatinine [extracellular] | several | - | SLC22A2 | -
transport of creatinine (extracellular to cytosol) | creatinine [extracellular] + H+ [extracellular] => creatinine [cytosol] + H+ [cytosol] | several | - | SLC47A1 or SLC47A2 | -
transport of vitamin D3 (cytosol to mitochondria) | H+ [inner mitochondria] + vitamin D3 [cytosol] => H+ [mitochondria] + vitamin D3 [mitochondria] | several | - | - | -
Vitamin D3 Transport from Mitochondria | vitamin D3 [mitochondria] <=> vitamin D3 [cytosol] | several | - | - | -
transport of calcitriol (cytosol to mitochondria) | calcitriol [cytosol] <=> calcitriol [mitochondria] | several | - | - | -
transport of 5-aminolevulinate (cytosol to mitochondria) | 5-aminolevulinate [cytosol] <=> 5-aminolevulinate [mitochondria] | several | - | - | -
transport of leukotriene B4 (cytosol to peroxisome) | leukotriene B4 [cytosol] <=> leukotriene B4 [peroxisome] | several | - | - | -
transport of leukotriene E4 (cytosol to peroxisome) | leukotriene E4 [cytosol] => leukotriene E4 [peroxisome] | several | - | - | -
transport of D-ornithine (cytosol to peroxisome) | D-ornithine [cytosol] <=> D-ornithine [peroxisome] | several | - | PXMP2 | 19352492
Transport of Ornithine, Peroxisomal | D-ornithine [peroxisome] + H+ [cytosol] <=> D-ornithine [cytosol] + H+ [peroxisome] | several | - | - | 12807890
transport of leukotriene E4 (cytosol to nucleus) | leukotriene E4 [cytosol] <=> leukotriene E4 [nucleus] | several | - | - | -
transport of leukotriene A4 (cytosol to nucleus) | leukotriene A4 [cytosol] <=> leukotriene A4 [nucleus] | several | - | - | -
transport of N-acetylneuraminate (cytosol to nucleus) | N-acetylneuraminate [cytosol] <=> N-acetylneuraminate [nucleus] | several | - | - | -
transport of N-acetylneuraminate (cytosol to lysosome) | H+ [cytosol] + N-acetylneuraminate [cytosol] <=> H+ [lysosome] + N-acetylneuraminate [lysosome] | several | - | SLC17A5 | -
Transport of Thromboxane B2 | thromboxane B2 [cytosol] <=> thromboxane B2 [endoplasmic reticulum] | several | - | - | -
transport of 7alpha-hydroxycholest-4-en-3-one (cytosol to endoplasmic reticulum) | 7alpha-hydroxycholest-4-en-3-one [cytosol] <=> 7alpha-hydroxycholest-4-en-3-one [endoplasmic reticulum] | several | - | - | 12543708
Active Transport | 7alpha-hydroxycholest-4-en-3-one [endoplasmic reticulum] + ATP [endoplasmic reticulum] + H2O [endoplasmic reticulum] => 7alpha-hydroxycholest-4-en-3-one [cytosol] + ADP [endoplasmic reticulum] + H+ [endoplasmic reticulum] + Pi [endoplasmic reticulum] | several | - | - | 12543708
Transport of 7Alpha-Hydroxycholest-4-En-3-One, Active Transport | 7alpha-hydroxycholest-4-en-3-one [cytosol] + ATP [cytosol] + H2O [cytosol] => 7alpha-hydroxycholest-4-en-3-one [extracellular] + ADP [cytosol] + H+ [cytosol] + Pi [cytosol] | several | - | ABCB11 or ABCC3 or ABCC11 | 19498215
Transport of 7Alpha-Hydroxycholest-4-En-3-One, Sodium Symport | 7alpha-hydroxycholest-4-en-3-one [cytosol] + Na+ [cytosol] <=> 7alpha-hydroxycholest-4-en-3-one [extracellular] + Na+ [extracellular] | several | - | SLC10A1 | 19498215
transport of LTD4 (cytosol to endoplasmic reticulum) | LTD4 [cytosol] <=> LTD4 [endoplasmic reticulum] | several | - | - | -
transport of leukotriene A4 (cytosol to endoplasmic reticulum) | leukotriene A4 [cytosol] <=> leukotriene A4 [endoplasmic reticulum] | several | - | - | -
transport of leukotriene B4 (cytosol to endoplasmic reticulum) | leukotriene B4 [cytosol] <=> leukotriene B4 [endoplasmic reticulum] | several | - | - | -
transport of etiocholanolone (cytosol to endoplasmic reticulum) | etiocholanolone [cytosol] <=> etiocholanolone [endoplasmic reticulum] | several | - | - | -
Transport of 3Alpha-Hydroxy-5Beta-Androstan-17-One, Endoplasmatic Reticulum | ATP [cytosol] + etiocholanolone [endoplasmic reticulum] + H2O [cytosol] => ADP [cytosol] + etiocholanolone [cytosol] + H+ [cytosol] + Pi [cytosol] | several | - | - | 15290871
Transport of 3Alpha-Hydroxy-5Beta-Androstan-17-One, Extracellular | ATP [cytosol] + etiocholanolone [cytosol] + H2O [cytosol] => ADP [cytosol] + etiocholanolone [extracellular] + H+ [cytosol] + Pi [cytosol] | several | - | ABCB1 | 15290871
ATP-driven transport of histamine (cytosol to extracellular) | 2 ATP [cytosol] + 2 H2O [cytosol] + 3 histamine [cytosol] => 2 ADP [cytosol] + 2 H+ [cytosol] + 3 histamine [extracellular] + 2 Pi [cytosol] | several | - | SLC18A1 or SLC18A2 | -
Transport of pristanoyl-CoA, Peroxisomal | pristanoyl-CoA [peroxisome] <=> pristanoyl-CoA [cytosol] | several | - | - | -
ATP-driven transport of pristanoyl-CoA (cytosol to peroxisome) | ATP [cytosol] + H2O [cytosol] + pristanoyl-CoA [cytosol] => ADP [cytosol] + H+ [cytosol] + Pi [cytosol] + pristanoyl-CoA [peroxisome] | several | - | ABCD3 | 11356164
Phosphatidylserine Scramblase | PS-LD pool [cytosol] <=> PS-LD pool [Golgi apparatus] | several | - | - | 10856717
Phosphatidylserine Flippase | ATP [cytosol] + H2O [cytosol] + PS-LD pool [extracellular] => ADP [cytosol] + H+ [cytosol] + Pi [cytosol] + PS-LD pool [cytosol] | several | - | ATP8A1 or ATP10A | 10198212, 10856717, 11353404
Phosphatidylserine Flippase | ATP [cytosol] + H2O [cytosol] + PS-LD pool [cytosol] => ADP [cytosol] + H+ [cytosol] + Pi [cytosol] + PS-LD pool [mitochondria] | several | - | ATP8A1 or ATP10A | 10198212, 10856717, 11353404
Transport of Phosphatidylserine | PS-LD pool [extracellular] <=> PS-LD pool [cytosol] | several | - | - | -
Phosphatidylserine Transport by ABCa1 | ATP [cytosol] + H2O [cytosol] + PS-LD pool [cytosol] => ADP [cytosol] + H+ [cytosol] + Pi [cytosol] + PS-LD pool [extracellular] | several | - | ABCA1 | -

Subsystem: Transport reactions